A drug

[Properties]
* Formula: C15H22N2O4
* Exact mass: 294.1580
* Mol weight: 294.35

[Efficacy]
* Anti-ulcerative

[Interactions]
* Drug interaction

[Class]
* Gastrointestinal agent
* DG01975  Agents for peptic ulcer
* DG02008  Gastric mucosal protectant

The drug described above: Troxipide (JP18/INN)
KEGG drug D01306
Also called: Aplace (TN)

[Classification]
* Anatomical Therapeutic Chemical (ATC) classification > A ALIMENTARY TRACT AND METABOLISM > A02 DRUGS FOR ACID RELATED DISORDERS > A02B DRUGS FOR PEPTIC ULCER AND GASTRO-OESOPHAGEAL REFLUX DISEASE (GORD) > A02BX Other drugs for peptic ulcer and gastro-oesophageal reflux disease (GORD) > A02BX11 Troxipide
* Therapeutic category of drugs in Japan > 2  Agents affecting individual organs > 23  Digestive organ agents > 232  Peptic ulcer agents > 2329  Others
* Risk category of Japanese OTC drugs > Second-class OTC drugs > Inorganic and organic chemicals > Troxipide
* Drug groups > Gastrointestinal agent > DG01975  Agents for peptic ulcer > DG02008  Gastric mucosal protectant
* Drugs listed in the Japanese Pharmacopoeia > Chemicals
* Rx-to-OTC switch list in Japan [br08314.html]

[Comment]
* Therapeutic category: 2329
* ATC code: A02BX11
* Product: D01306<JP>

[Cross-references]
* CAS: 30751-05-4
* PubChem: 7848369
* LigandBox: D01306
* NIKKAJI: J22.622J
